Organism: Caiman crocodilus apaporiensis (Rio Apaporis caiman)

Sub-pathway: (S)-lactate from pyruvate
Step 1 of 1: L-lactate dehydrogenase A chain, gene LDHA, UniProt Q98SL2, EC 1.1.1.27
  (S)-lactate + NAD(+) <=> pyruvate + NADH + H(+) [RHEA:23444]
  Location: Cytoplasm
  Evidence for the pathway: by similarity
Step 1 of 1: L-lactate dehydrogenase B chain, gene LDHB, UniProt Q98SL1, EC 1.1.1.27
  (S)-lactate + NAD(+) <=> pyruvate + NADH + H(+) [RHEA:23444]
  Location: Cytoplasm
  Evidence for the pathway: by similarity

Pathway: pyruvate fermentation to lactate (fermentation) in Caiman crocodilus apaporiensis (Rio Apaporis caiman).
